Candidate Homo sapiens genes, from OCR of the figure and alias matching: ZNRF3, RNF43, LRP6, LRP5, NEDD4, ITCH, SIAH1, APC, HUWE1, RNF146, SMURF1, PLEKHA4, SMURF2, CTNNB1, FANCL, JADE1, NARF
Candidate Mus musculus genes, from OCR of the figure and alias matching: Znrf3, Rnf43, Lrp6, Lrp5, Nedd4, Itch, Apc, Huwe1, Rnf146, Smurf1, Plekha4, Smurf2, Ctnnb1, Fancl, Jade1, Narf

Caption: Ubiquitination in the Wnt signaling pathway. Numerous E3 ligases regulate the stability or activity of Wnt signaling factors inducing ubiquitination. Most proteins in the Wnt signaling pathway are regulated by ubiquitination, and many E3 ligases that regulate β-catenin, Dvl, and Axin are well known. The ubiquitination of Wnt signaling pathway has an important role in protein folding and stability through proteasomal degradation.
Paper: Regulation of Wnt Signaling through Ubiquitination and Deubiquitination in Cancers. Hong-Beom Park, et al. Int J Mol Sci. 2020 Jun;21(11):3904. PMC7311976, F4
Pathway figure: Ubiquitination in the Wnt signaling pathway
